# Disks large homolog 4 (DLG4, UniProt P78352)

Organism: Homo sapiens

## Regulation
Disks large homolog 4 activates (+) Nitric-oxide synthase, brain

## Function
Interacts with the cytoplasmic tail of NMDA receptor subunits and shaker-type potassium channels. Required for synaptic plasticity associated with NMDA receptor signaling. Overexpression or depletion of DLG4 changes the ratio of excitatory to inhibitory synapses in hippocampal neurons. May reduce the amplitude of ASIC3 acid-evoked currents by retaining the channel intracellularly. May regulate the intracellular trafficking of ADR1B. Also regulates AMPA-type glutamate receptor (AMPAR) immobilization at postsynaptic density keeping the channels in an activated state in the presence of glutamate and preventing synaptic depression.